Reaction: UDP + beta-D-glucuronosyl-(1->4)-alpha-D-glucosyl-(C55 omega-saturated dolichyl phosphate) + H(+) = UDP-alpha-D-glucuronate + alpha-D-glucosyl-(C55 omega-saturated dolichyl phosphate)
Mass and charge balanced.
Compounds:
- UDP (MNXM1102128; chebi:58223), C9H11N2O12P2, charge -3, SMILES O=C1C=CN([C@@H]2O[C@H](COP(=O)([O-])OP(=O)([O-])[O-])[C@@H](O)[C@H]2O)C(=O)N1
- beta-D-glucuronosyl-(1->4)-alpha-D-glucosyl-(C55 omega-saturated dolichyl phosphate) (MNXM148106; metacycM:CPD-17892), C67H111O15P, charge -2, SMILES C/C(=C/CC/C(C)=C\CC/C(C)=C\CC/C(C)=C\CCC(C)CCOP(=O)([O-])O[C@H]1O[C@H](CO)[C@@H](O[C@@H]2O[C@H](C(=O)[O-])[C@@H](O)[C@H](O)[C@H]2O)[C@H](O)[C@H]1O)CC/C=C(/C)CC/C=C(/C)CC/C=C(/C)CC/C=C(\C)CC/C=C(\C)CCCC(C)C
- H(+) (MNXM1; mnx:PROTON), H, charge 1, SMILES [H+]
- UDP-alpha-D-glucuronate (MNXM1104890; chebi:58052), C15H19N2O18P2, charge -3, SMILES O=C1C=CN([C@@H]2O[C@H](COP(=O)([O-])OP(=O)([O-])O[C@H]3O[C@H](C(=O)[O-])[C@@H](O)[C@H](O)[C@H]3O)[C@@H](O)[C@H]2O)C(=O)N1
- alpha-D-glucosyl-(C55 omega-saturated dolichyl phosphate) (MNXM147980; metacycM:CPD-17893), C61H104O9P, charge -1, SMILES C/C(=C/CC/C(C)=C\CC/C(C)=C\CC/C(C)=C\CCC(C)CCOP(=O)([O-])O[C@H]1O[C@H](CO)[C@@H](O)[C@H](O)[C@H]1O)CC/C=C(/C)CC/C=C(/C)CC/C=C(/C)CC/C=C(\C)CC/C=C(\C)CCCC(C)C

The same reaction in each source database:
- MetaCyc: UDP-alpha-D-glucuronate + alpha-D-glucosyl-(C55 omega-saturated dolichyl phosphate) => UDP + beta-D-glucuronosyl-(1->4)-alpha-D-glucosyl-(C55 omega-saturated dolichyl phosphate) + H+
- ModelSEED: UDPglucuronate + beta-D-glucosyl-(C55 omega-saturated dolichyl phosphate) = UDP + beta-D-GlcA-(1->4)-beta-D-Glc-DolP

Names: glucosyl-dolichyl phosphate glucuronosyltransferase
EC numbers: 2.4.1.356 (glucosyl-dolichyl phosphate glucuronosyltransferase)
Source identifiers: MetaCyc RXN-16599, ModelSEED rxn41083
MetaNetX MNXR120227
